S-methyl benzo(1,2,3)thiadiazole-7-carbothioate
Homo sapiens, Comparative Toxicogenomics Database, MeSH C099403

Interactions in context:
- S-methyl benzo(1,2,3)thiadiazole-7-carbothioate inhibits the reaction [[6-fluorotestosterone co-treated with Norgestrel] binds to and results in increased activity of AR protein] (PMID 33049310)
- S-methyl benzo(1,2,3)thiadiazole-7-carbothioate binds to and results in increased activity of NR1I2 protein (PMID 33049310)
- S-methyl benzo(1,2,3)thiadiazole-7-carbothioate binds to and results in increased activity of PPARG protein (PMID 33049310)
